Ganglioside Fuc(Gal)-GM1(d18:1(4E))
===================================

SwissLipids class SLM:000758501.
Synonyms: alpha-D-galactosyl-(1->3)-[alpha-L-fucosyl-(1->2)]-beta-D-galactosyl-(1->3)-N-acetyl-beta-D-galactosaminyl-(1->4)-[N-acetyl-alpha-neuraminosyl-(2->3)]-beta-D-galactosyl-(1->4)-beta-D-glucosyl-(1<->1')-ceramide(d18:1(4E))(1-)
Parent class: alpha-D-galactosyl-(1->3)-[alpha-L-fucosyl-(1->2)]-beta-D-galactosyl-(1->3)-N-acetyl-beta-D-galactosaminyl-(1->4)-[N-acetyl-alpha-neuraminosyl-(2->3)]-beta-D-galactosyl-(1->4)-beta-D-glucosyl-(11')-ceramide(1-)
Formula: C68H115N3O40R
SMILES: O([C@@H]1[C@H](O[C@@H](OC[C@@H]([C@@H](/C=C/CCCCCCCCCCCCC)O)NC(*)=O)[C@@H]([C@H]1O)O)CO)[C@H]2[C@@H]([C@H]([C@H]([C@H](O2)CO)O[C@H]3[C@@H]([C@H]([C@H]([C@H](O3)CO)O)O[C@H]4[C@@H]([C@H]([C@H]([C@H](O4)CO)O)O[C@@H]5[C@@H]([C@H]([C@H]([C@H](O5)CO)O)O)O)O[C@@H]6O[C@H]([C@H]([C@H]([C@@H]6O)O)O)C)NC(C)=O)O[C@@]7(C[C@@H]([C@H]([C@@](O7)([C@@H]([C@@H](CO)O)O)[H])NC(C)=O)O)C(=O)[O-])O
ChEBI: CHEBI:142291
Lipid structures in the class: 85